# High-throughput cluster 328
Organism: Saccharomyces cerevisiae S288C
Source: YHTP2008, clusters from affinity purification and mass spectrometry

Subunits:
IDH1
IDH2

Related known complex: Isocitrate dehydrogenase